Brassinosteroid biosynthesis

ModelSEED model template for fungi. Each reaction is followed by the functional roles that bring it into a model.

Campesterol <=> Campest-4-en-3beta-ol (rxn07271; gapfilling)
NAD + Campest-4-en-3beta-ol <=> NADH + H+ + Campest-4-en-3-one (rxn07272; gapfilling)
NADPH + H+ + Campest-4-en-3-one <=> NADP + 5alpha-Campestan-3-one (rxn07273; conditional)
NADPH + O2 + H+ + 5alpha-Campestan-3-one <=> H2O + NADP + 22alpha-Hydroxy-5alpha-campestan-3-one (rxn07286; conditional)
NADPH + H+ + 22alpha-Hydroxy-campest-4-en-3-one <=> NADP + 22alpha-Hydroxy-5alpha-campestan-3-one (rxn07280; conditional)
NADPH + O2 + H+ + 6-Oxocampestanol <=> H2O + NADP + Cathasterone (rxn07274; conditional)
NADPH + O2 + H+ + Campesterol <=> H2O + NADP + 22alpha-Hydroxy-campesterol (rxn07278; conditional)
NADPH + O2 + H+ + Campestanol <=> H2O + NADP + 6-Deoxocathasterone (rxn07287; conditional)
O2 + 6-Deoxoteasterone <=> H2O + Teasterone (rxn07288; gapfilling)
O2 + 3-Dehydro-6-deoxoteasterone <=> H2O + 3-Dehydroteasterone (rxn07289; gapfilling)
O2 + 6-Deoxotyphasterol <=> H2O + Typhasterol (rxn07290; gapfilling)
2 H+ + 5alpha-Campestan-3-one <=> Campestanol (rxn07298; gapfilling)
NADPH + O2 + H+ + Campest-4-en-3-one <=> H2O + NADP + 22alpha-Hydroxy-campest-4-en-3-one (rxn07285; conditional)